# beta-glucan degradation locus of Flavobacterium johnsoniae (PUL0477)

Experimentally studied polysaccharide utilization locus (dbCAN-PUL).
Substrate: beta-glucan
Direction: degradation
Organism: Flavobacterium johnsoniae
Genome: NC_009441.1 , 2909489-2921156
Loci: Fjoh_2430-Fjoh_2435
Evidence: growth assay
PMID: 19717629
CAZyme families: GH16_3
Paper: Novel features of the polysaccharide-digesting gliding bacterium Flavobacterium johnsoniae as revealed by genome sequence analysis. 19717629, Appl Environ Microbiol. 2009 Nov;75(21):6864-75. doi: 10.1128/AEM.01495-09. Epub 2009 Aug 28.

The 6.10-Mb genome sequence of the aerobic chitin-digesting gliding bacterium Flavobacterium johnsoniae (phylum Bacteroidetes) is presented. F. johnsoniae is a model organism for studies of bacteroidete gliding motility, gene regulation, and biochemistry. The mechanism of F. johnsoniae gliding is novel, and genome analysis confirms that it does not involve well-studied motility organelles, such as flagella or type IV pili. The motility machinery is composed of Gld proteins in the cell envelope that are thought to comprise the "motor" and SprB, which is thought to function as a cell surface adhesin that is propelled by the motor. Analysis of the genome identified genes related to sprB that may encode alternative adhesins used for movement over different surfaces. Comparative genome analysis revealed that some of the gld and spr genes are found in nongliding bacteroidetes and may encode components of a novel protein secretion system. F. johnsoniae digests proteins, and 125 predicted peptidases were identified. F. johnsoniae also digests numerous polysaccharides, and 138 glycoside hydrolases, 9 polysaccharide lyases, and 17 carbohydrate esterases were predicted. The unexpected ability of F. johnsoniae to digest hemicelluloses, such as xylans, mannans, and xyloglucans, was predicted based on the genome analysis and confirmed experimentally. Numerous predicted cell surface proteins related to Bacteroides thetaiotaomicron SusC and SusD, which are likely involved in binding of oligosaccharides and transport across the outer membrane, were also identified. Genes required for synthesis of the novel outer membrane flexirubin pigments were identified by a combination of genome analysis and genetic experiments. Genes predicted to encode components of a multienzyme nonribosomal peptide synthetase were identified, as were novel aspects of gene regulation. The availability of techniques for genetic manipulation allows rapid exploration of the features identified for the polysaccharide-digesting gliding bacteroidete F. johnsoniae.

Genes in order:

FJOH_RS12625, 1-2757 (+): transcription factor, GerE
FJOH_RS12630, 2999-6034 (+): transporter, TC 1.B.14.6.1
FJOH_RS12635, 6046-7545 (+): transporter, TC 8.A.46.1.3
FJOH_RS12640, 7558-9159 (+): hypothetical protein
FJOH_RS12645, 9171-10841 (+): CAZyme, GH16_3
FJOH_RS12650, 10910-11668 (+): CAZyme, GH16_3